Pathway figure: Suppression of the HOS1 Gene Affects the Level of ROS Depending on Light and Cold
Paper: Suppression of the HOS1 Gene Affects the Level of ROS Depending on Light and Cold. Tatiana Y. Gorpenchenko, et al. Life (Basel). 2023 Feb;13(2):524. PMC9960889, F6

Caption: A working model showing putative signal transduction mediated by the HOS1 protein under cold exposure and strong lighting. It can be supposed (?) that when exposed to cold and strong light, HOS1 stabilizes the content of ROS by blocking its generation through NADPH oxidases (RbohD/F). As a result, there is no increased generation of ROS and no activation of ROS-regulated expression of ascorbate peroxidases Apx1 and Apx2. Inactivation of HOS1 removes (X) this regulatory block. The expression of RbohD/F activates the pathway of ROS-regulated expression of Apx1 and Apx2, which leads to a decrease in the content of ROS by active ROS decomposition.
